Organism: Homo sapiens
Assembly: Heterotrimer

Components:
1. SCN1B (Sodium channel regulatory subunit beta-1, UniProt Q07699), 1 copy
2. SCN4B (Sodium channel regulatory subunit beta-4, UniProt Q8IWT1), 1 copy
3. SCN3A (Sodium channel protein type 3 subunit alpha, UniProt Q9NY46), 1 copy

Disease: An autosomal dominant form of epilepsy characterized by focal seizures arising from different cortical regions, including the temporal, frontal, parietal, and occipital lobes. Seizure types commonly include temporal lobe epilepsy, frontal lobe epilepsy, and nocturnal frontal lobe epilepsy. Some patients may have intellectual disability or autism spectrum disorders. Seizure onset usually occurs in the first or second decades, although later onset has been reported, and there is phenotypic variability within families. A subset of patients have structural brain abnormalities. Penetrance of the disorder is incomplete. FFEVF4 is characterized by onset of focal seizures in the first years of life. [MONDO:0054776].; A form of epileptic encephalopathy, a heterogeneous group of severe early-onset epilepsies characterized by refractory seizures, neurodevelopmental impairment, and poor prognosis. Development is normal prior to seizure onset, after which cognitive and motor delays become apparent. DEE62 is characterized by onset of seizures in the first year of life [MONDO:0033371].
Rhea reactions: RHEA:34963
Reactome: R-HSA-443632
Evidence: biological system reconstruction evidence based on paralogy evidence used in manual assertion (ECO:0005546)
References: PMID 22473783, PMID 22992729

Complex: Nav1.3 voltage-gated sodium channel complex, SCN1B-SCN4B variant
Complex Portal accession: CPX-8664

Voltage-gated sodium (Nav) channel required for the initiation and transmission of electrical impulses and carries Na+ inward across an excitable membrane. SNCA3 channels are found primarily in the central nervous system and are involved in neuronal development, hormone secretion and pain perception.

Properties: The heterotrimeric channel consists of a single pore-forming alpha subunit, a non-covalently linked beta1 or beta3 subunit, and a covalently disulfide-linked beta2 or beta4 subunit. The alpha-subunit has 24 transmembrane segments organized into four domains, each of which contains 6 segments (S1-S6). The first four segments (S1-S4) of each domain form the voltage-sensor domain, and S5, S6 and the pore-loop between them form the central pore through which Na+ ions travel down their electrochemical gradient. The intracellular ends of the four pore-lining S6 helices form an activation gate at the intracellular surface of the membrane whilst the loop connecting domains III and IV forms an inactivation gate.

Gene Ontology: voltage-gated sodium channel complex (GO:0001518); voltage-gated sodium channel activity (GO:0005248); membrane depolarization during action potential (GO:0086010)